yxdJ to yxdK operon
Bacillus subtilis 168, SubtiWiki

Genes in order:
1. yxdJ (BSU_39660): two-component response regulator (OmpR family)
2. yxdK (BSU_39650): two-component sensor kinase
